Reaction: 2 L-valine + L-tryptophan = Valyl-Tryptophanyl-Valine + 2 H2O
Mass and charge balanced.
Compounds:
- L-valine (MNXM199; chebi:57762), C5H11NO2, charge 0, SMILES CC(C)[C@H]([NH3+])C(=O)[O-]
- L-tryptophan (MNXM741553; chebi:57912), C11H12N2O2, charge 0, SMILES [NH3+][C@@H](CC1=CNC2=C1C=CC=C2)C(=O)[O-]
- Valyl-Tryptophanyl-Valine (MNXM744981; biggM:valtrpval), C21H30N4O4, charge 0, SMILES CC(C)[C@@H](N)C(=O)N[C@@H](CC1=CNC2=C1C=CC=C2)C(=O)N[C@@H](C(=O)O)C(C)C
- H2O (WATER; mnx:WATER), H2O, charge 0, SMILES [H]O[H]

The same reaction in each source database:
- BiGG: L-Tryptophan + 2 L-Valine = 2 H2O H2O + Valyl-Tryptophanyl-Valine
- VMH: 2 Water + Valyl-Tryptophanyl-Valine => L-tryptophan + 2 L-valine

Names: Metabolism (Formation/Degradation) of ValTrpVal

Source identifiers: BiGG VALTRPVALr, VMH VALTRPVALr
MetaNetX MNXR163257
